Organism: Mycobacterium avium (strain 104)

Sub-pathway: L-valine from pyruvate
Step 2 of 4: Ketol-acid reductoisomerase (NADP(+)), gene ilvC (MAV_3850), UniProt A0QJC6, EC 1.1.1.86
  (2R)-2,3-dihydroxy-3-methylbutanoate + NADP(+) = (2S)-2-acetolactate + NADPH + H(+) [RHEA:22068]
  (2R,3R)-2,3-dihydroxy-3-methylpentanoate + NADP(+) = (S)-2-ethyl-2-hydroxy-3-oxobutanoate + NADPH + H(+) [RHEA:13493]
  Cofactors: Mg(2+)
  Function: Involved in the biosynthesis of branched-chain amino acids (BCAA). Catalyzes an alkyl-migration followed by a ketol-acid reduction of (S)-2-acetolactate (S2AL) to yield (R)-2,3-dihydroxy-isovalerate. In the isomerase reaction, S2AL is rearranged via a Mg-dependent methyl migration to produce 3-hydroxy-3-methyl-2-ketobutyrate (HMKB). In the reductase reaction, this 2-ketoacid undergoes a metal-dependent reduction by NADPH to yield (R)-2,3-dihydroxy-isovalerate.
  Evidence for the pathway: by sequence model
Step 3 of 4: Dihydroxy-acid dehydratase, gene ilvD (MAV_4989), UniProt A0QMH2, EC 4.2.1.9
  (2R)-2,3-dihydroxy-3-methylbutanoate => 3-methyl-2-oxobutanoate + H2O [RHEA:24809]
  (2R,3R)-2,3-dihydroxy-3-methylpentanoate => (S)-3-methyl-2-oxopentanoate + H2O [RHEA:27694]
  Cofactors: [2Fe-2S] cluster, Mg(2+)
  Function: Functions in the biosynthesis of branched-chain amino acids. Catalyzes the dehydration of (2R,3R)-2,3-dihydroxy-3-methylpentanoate (2,3-dihydroxy-3-methylvalerate) into 2-oxo-3-methylpentanoate (2-oxo-3-methylvalerate) and of (2R)-2,3-dihydroxy-3-methylbutanoate (2,3-dihydroxyisovalerate) into 2-oxo-3-methylbutanoate (2-oxoisovalerate), the penultimate precursor to L-isoleucine and L-valine, respectively.
  Evidence for the pathway: by sequence model

Pathway: L-valine biosynthesis (amino-acid biosynthesis) in Mycobacterium avium (strain 104).
